# Albumin aggregated iodinated I 131 serum (USAN)
KEGG drug D02790
Also called: Albumotopr-LX (TN)

Efficacy
- Radioactive agent

Cross-references
- PubChem: 17396948
